MNXR173255: N-Acyl-O-acetylneuraminate O-acetylesterase

Reaction: N-acetyl-beta-neuraminate + acetate = N-Acetyl-O-acetylneuraminate + H2O
Not balanced or not checked.
Compounds:
- N-acetyl-beta-neuraminate (MNXM1106047; chebi:58705), C11H18NO9, charge -1, SMILES CC(=O)N[C@H]1[C@H]([C@H](O)[C@H](O)CO)O[C@](O)(C(=O)[O-])C[C@@H]1O
- acetate (MNXM26; chebi:30089), C2H3O2, charge -1, SMILES CC(=O)[O-]
- N-Acetyl-O-acetylneuraminate (MNXM740041; seedM:cpd02325)
- H2O (WATER; mnx:WATER), H2O, charge 0, SMILES [H]O[H]
EC numbers: 3.1.1.53 (sialate O-acetylesterase)

The same reaction in each source database:
- ModelSEED rxn15265 (N-Acyl-O-acetylneuraminate O-acetylesterase; R01810): H2O + N-Acetyl-O-acetylneuraminate = Acetate + H+ + N-Acetyl-beta-neuraminate
